# ACSS2
Type: protein
Organism: Homo sapiens
Identifier: Q9NR19
Protein name: Acetyl-coenzyme A synthetase, cytoplasmic

Curated causal relations that act on it:
1. AMPK (complex: PRKAB2, PRKAG1, PRKAA2, PRKAA1, PRKAG3, PRKAG2, PRKAB1) up-regulates the activity of ACSS2 by phosphorylation at Ser659 (PGLPKTRsGKIMRRV).
  Evidence (PMID 28820290): This translocation is mediated by AMP-activated protein kinase (AMPK)-dependent ACSS2 Ser659 phosphorylation and subsequent exposure of the nuclear localization signal of ACSS2 to KPNA1/importin α5 for binding. In the nucleus, ACSS2 forms a complex with TFEB (transcription factor EB) and utilizes the acetate generated from histone deacetylation to locally produce acetyl-CoA for histone acetylation in the promoter regions of TFEB target genes.
2. PRKAA1 (5'-AMP-activated protein kinase catalytic subunit alpha-1) up-regulates the activity of ACSS2 by phosphorylation at Ser659 (PGLPKTRsGKIMRRV).
  Evidence (PMID 28820290): This translocation is mediated by AMP-activated protein kinase (AMPK)-dependent ACSS2 Ser659 phosphorylation and subsequent exposure of the nuclear localization signal of ACSS2 to KPNA1/importin α5 for binding. In the nucleus, ACSS2 forms a complex with TFEB (transcription factor EB) and utilizes the acetate generated from histone deacetylation to locally produce acetyl-CoA for histone acetylation in the promoter regions of TFEB target genes.